MNXR142655: R group artificial flux

Reaction: 8 FADH2 [side 1] + 8 Vaccenyl coenzyme A [side 2] = 8 FAD [side 1] + 9 R group 4 Coenzyme A homo sapiens [side 2]
Not balanced or not checked. Transport between compartments.

The same reaction in each source database:
- BiGG ARTFR43 (R group artificial flux): Flavin adenine dinucleotide oxidized [mitochondrion] + 1.125 R group 4 Coenzyme A homo sapiens [cytosol] = Flavin adenine dinucleotide reduced [mitochondrion] + Vaccenyl coenzyme A [cytosol]
